# D-106669
Type: chemical
Organism: Homo sapiens
Identifier: CID:16048654

Targets:
D-106669 (chemical) down-regulates PI3K (complex) by chemical inhibition. Other
D-106669 (chemical) down-regulates PIK3CA by chemical inhibition. Other